pegaptanib
Sus scrofa, Comparative Toxicogenomics Database, MeSH C495058

Effects on cell and tissue processes:
- pegaptanib results in decreased cell population proliferation, in Choroid, Endothelial Cells, Cells, Cultured (PMID 17347807)
